Lethal tight skin contracture syndrome (disorder)
Organism: Homo sapiens
Source: DisGeNet, disease

Members (2):
- LMNA, ZMPSTE24